Drug resistance in bladder urothelial carcinoma by tumor aerobic glycolysis
Regulation of drug resistance in bladder urothelial carcinoma by tumor aerobic glycolysis. Can Weng, et al. J Transl Med. 2026;24(NA). PMC12817764, F7

An integrative model depicting the central role of tumor aerobic glycolysis in regulating bladder urothelial carcinoma drug resistance this model proposes that in bladder urothelial carcinoma, the key glycolytic components PKM, lactate, and HK function as core regulatory nodes of tumor aerobic glycolysis, synergistically governing five major resistance mechanisms through interconnected pathways. It illustrates the convergence and crosstalk among these mechanisms: improved DNA damage repair mechanisms, regulation of epigenetic changes, induction of tumor immune evasion, activation of resistance-promoting downstream mechanisms and increased drug efflux. Generated using adobe Illustrator (version 26.3)

Possible Homo sapiens genes, matched automatically to the figure's text: PKM, LDHA, BCR
